BAG3-HSC70-HSPB8-CHIP complex
Homo sapiens, CORUM

The BAG3-HSC70-HSPB8-CHIP complex facilitates the degradation of damaged components, such as filamin, through chaperone-assisted selective autophagy (CASA).

Functions: protein folding; response to stress; protein stabilization
Cell line: HeLa cells
Purification: anti tag coimmunoprecipitation
Reference: PMID 20060297

Subunits (4):
- BAG3 (BAG cochaperone 3): BAG family molecular chaperone regulator 3
- HSPA8 (heat shock protein family A (Hsp70) member 8): Heat shock cognate 71 kDa protein
- HSPB8 (heat shock protein family B (small) member 8): Heat shock protein beta-8
- STUB1 (STIP1 homology and U-box containing protein 1): E3 ubiquitin-protein ligase CHIP
